Organism: Synechocystis sp. (strain ATCC 27184 / PCC 6803 / Kazusa)

Sub-pathway: UMP from uracil
Step 1 of 1: Uracil phosphoribosyltransferase, gene upp (sll1035), UniProt P72753, EC 2.4.2.9
  UMP + diphosphate = 5-phospho-alpha-D-ribose 1-diphosphate + uracil [RHEA:13017]
  Cofactors: Mg(2+)
  Regulation: Allosterically activated by GTP.
  Function: Catalyzes the conversion of uracil and 5-phospho-alpha-D-ribose 1-diphosphate (PRPP) to UMP and diphosphate.
  Evidence for the pathway: by sequence model

Pathway: UMP biosynthesis via salvage pathway (pyrimidine metabolism) in Synechocystis sp. (strain ATCC 27184 / PCC 6803 / Kazusa).
